AMP biosynthesis via salvage pathway in Exiguobacterium artemiae (strain DSM 17290 / CCUG 55495 / CIP 109462 / JCM 13490 / 255-15) (Exiguobacterium sibiricum)

Class: Purine metabolism

Sub-pathway: AMP from ADP
Step 1 of 1: Adenylate kinase, gene adk (Exig_0117), UniProt B1YGX1, EC 2.7.4.3
  AMP + ATP = 2 ADP [RHEA:12973]
  Location: Cytoplasm
  Evidence for the pathway: by sequence model

Sub-pathway: AMP from adenine
Step 1 of 1: Adenine phosphoribosyltransferase, gene apt (Exig_2090), UniProt B1YJG1, EC 2.4.2.7
  AMP + diphosphate = 5-phospho-alpha-D-ribose 1-diphosphate + adenine [RHEA:16609]
  Location: Cytoplasm
  Evidence for the pathway: by sequence model
